Possible Homo sapiens genes, matched automatically to the figure's text: MIR23A, LRP5, LRP6, PAF1, APC, GSK3B, CTNNB1, MYC

Caption: Wnt/β-Catenin signaling pathway and miRNAs in pancreatic cancer. The figure was partly generated using Servier Medical Art, provided by Servier, licensed under a Creative Commons Attribution 3.0 unported license
Paper: Using microRNAs Networks to Understand Pancreatic Cancer—A Literature Review. Oskar Przybyszewski, et al. Biomedicines. 2024 Aug;12(8). PMC11351910, F7
Pathway figure: Wnt/Beta-Catenin signaling pathway and miRNAs in pancreatic cancer
